Relations of Homo sapiens PYHIN1 in Comparative Toxicogenomics Database, through Pathway Commons
Gene-to-gene relations here were derived automatically, often by joining two papers through a shared chemical. They need not mean that one gene acts on the other.

PYHIN1 is affected by (-)-demecolcine [PMID 23649840]; 1-chloro-2,4-dinitrobenzene [PMID 17374397]; 4-(ethoxymethylene)-2-phenyloxazol-5-one [PMID 17374397]; CGP 52608 [PMID 28238834]; N-Nitrosopyrrolidine [PMID 32234424]; S-(1,2-dichlorovinyl)-L-cysteine [PMID 35811015]; Vincristine [PMID 23649840]; aflatoxin B1 [PMID 22100608]; benzo[a]pyrene [PMID 27901495, 32234424]; bis(2-ethylhexyl) phthalate [PMID 31163220]; ethyl methanesulfonate [PMID 23649840]; formaldehyde [PMID 23649840, 27664576]; hydroquinone [PMID 31256213]; lipopolysaccharide [PMID 35811015]; methyl methanesulfonate [PMID 23649840]; nickel atom [PMID 24768652]; nickel sulfate [PMID 17374397]; sodium arsenite [PMID 28589171].
PYHIN1 is in a complex with RORA.